Organism: Pectobacterium atrosepticum (strain SCRI 1043 / ATCC BAA-672) (Erwinia carotovora subsp. atroseptica)

Sub-pathway: 2-dehydro-3-deoxy-D-gluconate from pectin
Step 2 of 5: Pectate lyase 1, gene pel1 (ECA4067), UniProt Q6CZT4, EC 4.2.2.2
  Eliminative cleavage of (1->4)-alpha-D-galacturonan to give oligosaccharides with 4-deoxy-alpha-D-galact-4-enuronosyl groups at their non-reducing ends.
  Cofactors: Ca(2+)
  Location: Secreted
  Function: Involved in maceration and soft-rotting of plant tissue.
Step 2 of 5: Pectate lyase 2, gene pel2 (ECA4068), UniProt Q6CZT3, EC 4.2.2.2
  Eliminative cleavage of (1->4)-alpha-D-galacturonan to give oligosaccharides with 4-deoxy-alpha-D-galact-4-enuronosyl groups at their non-reducing ends.
  Cofactors: Ca(2+)
  Location: Secreted
Step 2 of 5: Pectate lyase 3, gene pel3 (ECA4069), UniProt Q6CZT2, EC 4.2.2.2
  Eliminative cleavage of (1->4)-alpha-D-galacturonan to give oligosaccharides with 4-deoxy-alpha-D-galact-4-enuronosyl groups at their non-reducing ends.
  Cofactors: Ca(2+)
  Location: Secreted
Step 3 of 5: Oligogalacturonide lyase, gene ogl (ECA2426), UniProt Q59418, EC 4.2.2.6
  4-(4-deoxy-alpha-D-galact-4-enuronosyl)-D-galacturonate = 2 5-dehydro-4-deoxy-D-glucuronate [RHEA:20269]
  Location: Periplasm

Pathway: pectin degradation (glycan metabolism) in Pectobacterium atrosepticum (strain SCRI 1043 / ATCC BAA-672) (Erwinia carotovora subsp. atroseptica).
